Organism: Homo sapiens

Steps (the source gives no order; links and order are inferred where one step's product is used by another):

(1) SARS-CoV-2 M, N bind to PDPK1
SARS-CoV-2 membrane glycoprotein M induced caspase-dependent apoptosis in M-expressing African green monkey kidney epithelial Vero E6 cells and in human liver carcinoma HepG2 cells (Ren Y et al. 2021). The expression of viral M in human embryonic kidney 293T (HEK293T) cells inhibited PKB/AKT signaling pathway and reduced the phosphorylated levels of PKB/AKT, FKHRL1 and ASK. The compromised PKB/AKT activity results in apoptosis via caspase activation. Mechanistically, viral M binds to 3-phosphoinositide-dependent protein kinase 1 (PDPK1 or PDK1), inhibiting its phosphorylation activity on the PH domain. This interection prevented AKT binding to PDPK1 thus down-regulating PDPK1-PKB/AKT signaling (Ren Y et al. 2021). Similar findings were reported for the SARS-CoV-1 M protein (Tsoi H et al. 2014), In addition, SARS-CoV-2 N enhanced M-induced apoptosis by strengthening the interaction between M and PDPK1 (Ren Y et al. 2021).
Equation: N dimer [cytosol] + M(1-221) [plasma membrane] + PDPK1 [plasma membrane] → N:M:PDPK1 [plasma membrane]
Where:
  N dimer = complex of 2 SUMO1-K62-ADPr-p-11S,2T-metR95,177-N {sumoylated lysine at 61, adenosine diphosphoribosyl (ADP-ribosyl) modified residue, O-phospho-L-serine at 188, O-phospho-L-serine at 206, O-phospho-L-serine at 176, O-phospho-L-serine at 180, O-phospho-L-serine at 184, O-phospho-L-serine at 194, O-phospho-L-threonine at 198, O-phospho-L-serine at 202, O-phospho-L-serine at 201, O-phospho-L-threonine at 205, O-phospho-L-serine at 23, O-phospho-L-serine at 79, O-phospho-L-serine at 183, omega-N-methyl-L-arginine at 95, omega-N-methyl-L-arginine at 177}
  N:M:PDPK1 = complex of N dimer, M(1-221), PDPK1
Evidence (PubMed): 25271362, 34513728
Leads to: step 2

(2) PDPK1 phosphorylates AKT at T308
Once AKT is localized at the plasma membrane, it is phosphorylated at two critical residues for its full activation. These residues are a threonine (T308 in AKT1) in the activation loop within the catalytic domain, and a serine (S473 in AKT1), in a hydrophobic motif (HM) within the carboxy terminal, non-catalytic region. PDPK1 (PDK1) is the activation loop kinase; this kinase can also directly phosphorylate p70S6K. The HM kinase, previously termed PDK2, has been identified as the mammalian TOR (Target Of Rapamycin; Sarbassov et al., 2005) but several other kinases are also able to phosphorylate AKT at S473. Phosphorylation of AKT at S473 by TORC2 complex is a prerequisite for PDPK1-mediated phosphorylation of AKT threonine T308 (Scheid et al. 2002, Sarabassov et al. 2005).
Equation: p-S-AKT:PDPK1:PIP3 [plasma membrane] + ATP [cytosol] → PDK1:PIP3 [plasma membrane] + ADP [cytosol] + Active AKT [cytosol]
Catalyst: p-S-AKT:PDPK1:PIP3 [plasma membrane], protein serine/threonine kinase activity (active unit: PDPK1) (EC 2.7.11.-)
Negative regulators: N:M:PDPK1 [plasma membrane] (active unit: M(1-221))
Where:
  p-S-AKT:PDPK1:PIP3 = complex of PDK1:PIP3, p-S-AKT:PIP3
  PDK1:PIP3 = complex of PIP3, PDPK1
  PIP3 = 1-phosphatidyl-1D-myo-inositol 3,4,5-trisphosphate(7-)
  p-S-AKT:PIP3 = complex of PIP3, p-S-AKT
  p-S-AKT = any of p-S473-AKT1, p-S474-AKT2, p-S472-AKT3
  p-S473-AKT1: with O-phospho-L-serine at 473
  p-S474-AKT2: with O-phospho-L-serine at 474
  p-S472-AKT3: with O-phospho-L-serine at 472
  Active AKT = any of p-T308,S473-AKT1, p-T309,S474-AKT2, p-T305,S472-AKT3
  p-T308,S473-AKT1: with O-phospho-L-threonine at 308, O-phospho-L-serine at 473
  p-T309,S474-AKT2: with O-phospho-L-threonine at 309, O-phospho-L-serine at 474
  p-T305,S472-AKT3: with O-phospho-L-threonine at 305, O-phospho-L-serine at 472
Evidence (PubMed): 7637810, 12167717, 34513728, 9736715, 15718470
Follows, from another pathway: AKT binds PDPK1
Leads on, in another pathway, to: AKT phosphorylates BAD; Phosphorylation of complexed TSC2 by PKB; Activated AKT phosphorylates AKT1S1 (PRAS40); AKT1 binds eNOS complex via HSP90; AKT phosphorylates caspase-9; AKT phosphorylates MKRN1; AKT phosphorylates MDM2; AKT phosphorylates GSK3; AKT interacts and phosphorylates Cot; AKT phosphorylates PHF20; AKT phosphorylates AKT1S1 (PRAS40); AKT phosphorylates p21Cip1 and p27Kip1; Phosphorylation of TSC2 by AKT (PKB); Phosphorylation of USP8 by P-AKT; Active AKT phosphorylates DENND1A and DENND1B in response to insulin signaling; AKT phosphorylates TSC2, inhibiting it; AKT phosphorylates KAT6A; AKT phosphorylates IKKalpha; AKT translocates to the nucleus; AKT1 phosphorylates NOTCH4

(3) N binds to heme
SARS-CoV-2 nucleocapsid (N) protein can bind to heme, as identified through shotgun proteomics. We placed the interaction in the cytosol as the most likely compartment because of N abundance. However, possible N protein binding to heme in the nucleus might have an important implication in viral and cellular transcriptional regulation since heme regulates multiple transcription factors in the nucleus, modulating the expression of various genes (Lechuga et al, 2021).
Equation: ferroheme + N dimer → N:heme
Compartment: cytosol
Where:
  ferroheme = ferroheme b(2-)
  N:heme = complex of ferroheme, N dimer
Evidence (PubMed): 34445741
Follows, from another pathway: Dimerisation of nucleoprotein; heme b(in) = heme b(out)

(4) SARS-CoV-2 3a tetramer binds to CAV1
This SARS-CoV-2 event is manually inferred from the SARS-CoV-1 event of viroporin 3a (ORF3a) interaction with caveolin-1 (CAV1). This assumption is supported by in silico studies of complex formation between SARS-CoV-2 3a and CAV1 (Gupta S et al. 2022).
While located in the ERGIC or Golgi apparatus SARS-CoV-1 3a binds to the regulator and scaffolding protein CAV1 (Padhan K et al. 2007). Through its interaction with CAV1, SARS-CoV-1 3a (ORF3a) protein may regulate virus uptake, as well as the trafficking of structural proteins.
Equation: O-glycosyl 3a tetramer [endoplasmic reticulum-Golgi intermediate compartment membrane] + CAV1 [Golgi membrane] → CAV1:3a [endoplasmic reticulum-Golgi intermediate compartment membrane]
Where:
  O-glycosyl 3a tetramer = complex of 4 O-glycosyl 3a
  O-glycosyl 3a: with O-glycosyl-L-threonine
  CAV1:3a = complex of O-glycosyl 3a tetramer, CAV1
Evidence (PubMed): 17947532, 35126886
Follows, from another pathway: Protein 3a forms a homotetramer

(5) SARS-CoV-2 N binds to 14-3-3 proteins
14-3-3 proteins directly shuttle SARS-CoV-1 N protein in a phosphorylation-dependent manner from nucleus to cytosol (Surjit et al, 2005). Polyphosphorylated SARS-CoV-2 N interacts with all seven human 14-3-3 isoforms via its phosphorylated S197. It is probable that this results in the shuttling of phosphorylated N from nucleus to cytosol. Moreover, 14-3-3 binding to p-N may present a cell immune-like response to the viral infection aimed at arresting or neutralizing N activities. On the other hand, in light of the abundance of N protein in the infected cell, p-N may instead arrest 14-3-3 proteins in the cytoplasm and indirectly disrupt cellular processes involving 14-3-3 (Tugaeva et al, 2021).
Equation: N dimer + 14-3-3 dimer → 14-3-3 dimer:N
Compartment: cytosol
Where:
  14-3-3 dimer = any of YWHAH dimer, YWHAG dimer, SFN dimer, YWHAQ dimer, YWHAZ dimer, YWHAB dimer, YWHAE dimer
  YWHAH dimer = complex of 2 YWHAH
  YWHAG dimer = complex of 2 YWHAG
  SFN dimer = complex of 2 SFN
  YWHAQ dimer = complex of 2 YWHAQ
  YWHAZ dimer = complex of 2 YWHAZ
  YWHAB dimer = complex of 2 YWHAB
  YWHAE dimer = complex of 2 YWHAE
  14-3-3 dimer:N = complex of N dimer, 14-3-3 dimer
Evidence (PubMed): 33556408, 16103198
Follows, from another pathway: Dimerisation of nucleoprotein

Participating genes (12): AKT1, AKT2, AKT3, CAV1, PDPK1, SFN, YWHAB, YWHAE, YWHAG, YWHAH, YWHAQ, YWHAZ
Severe acute respiratory syndrome coronavirus 2 genes: 3a, M, N

Name of the pathway: SARS-CoV-2 targets host intracellular signalling and regulatory pathways
Reactome R-HSA-9755779

Part of: SARS-CoV-2-host interactions

Severe acute respiratory syndrome coronavirus type 2 (SARS‑CoV‑2) encodes several proteins that modulate host intracellular signaling and regulatory pathways. Among them are membrane M, nucleocapsid N and 3a proteins that directly bind to host targets associated with SARS‑CoV‑2 infection and cytokine production. This Reactome module describes several such binding events and their consequences. First, SARS‑CoV‑2 M binds to 3‑phosphoinositide‑dependent protein kinase 1 (PDPK1) to inhibit PKB/Akt activation (Ren Y et al. 2021). Second, SARS‑CoV‑1 N binds to the host 14-3-3 protein, which regulates nucleocytoplasmic shuttling and other functions of N (Tugaeva KV et al. 2021). Third, binding of viral 3a to the regulator and scaffolding protein caveolin‑1 (CAV1) may regulate virus uptake as well as the trafficking of viral structural proteins (inferred from the orthologous protein in SARS-CoV-1).
Evidence (PubMed): 33556408, 34513728